Organism: Homo sapiens

Regulation collected from pathway and interaction resources:
FOXP3 (Forkhead box protein P3) regulates transcription of [this gene product] [HTRIdb; PMID 20554955]

Intercellular roles and location: intracellular, receptor, transmembrane

Target: SLC30A7
Identifier: Q8NEW0
Protein name: Zinc transporter 7